# (8E,10R,12Z)-10-Hydroperoxy-8,12-octadecadienoate
KEGG compound C19937

Properties:
Formula: C18H32O4
Exact mass: 312.2301
Mol weight: 312.44

Reactions:
Linoleate + Oxygen <=> (8E,10R,12Z)-10-Hydroperoxy-8,12-octadecadienoate (R09811, EC 1.13.11.62)

Pathways:
Linoleic acid metabolism (map00591)

Cross-references:
PubChem: 135626403
